Reaction catalysed:
- phosphonoacetaldehyde + H2O = acetaldehyde + phosphate + H(+)
Rhea reactions: phosphonoacetaldehyde + H2O = acetaldehyde + phosphate + H(+) (RHEA:18905)
Cofactors recorded on its proteins: Mg(2+) (67), pyridoxal 5'-phosphate (1)

Swiss-Prot proteins (67 in 67 organisms):
- Aeromonas hydrophila subsp. hydrophila (strain ATCC 7966 / DSM 30187 / BCRC 13018 / CCUG 14551 / JCM 1027 / KCTC 2358 / NCIMB 9240 / NCTC 8049): phnX (A0KJM0)
- Aliivibrio salmonicida (strain LFI1238) (Vibrio salmonicida (strain LFI1238)): phnX (B6ES82)
- Bacillus anthracis: phnX (Q81TE1)
- Bacillus cereus: phnX (O31156)
- Bacillus cereus (strain AH187): phnX (B7HK47)
- Bacillus cereus (strain AH820): phnX (B7JFQ8)
- Bacillus cereus (strain ATCC 10987 / NRS 248): phnX (Q73BH9)
- Bacillus cereus (strain ATCC 14579 / DSM 31 / CCUG 7414 / JCM 2152 / NBRC 15305 / NCIMB 9373 / NCTC 2599 / NRRL B-3711): phnX (Q81G82)
- Bacillus cereus (strain B4264): phnX (B7HH80)
- Bacillus cereus (strain G9842): phnX (B7IN18)
- Bacillus cereus (strain Q1): phnX (B9IUR5)
- Bacillus cereus (strain ZK / E33L): phnX (Q63E46)
- Bacillus cytotoxicus (strain DSM 22905 / CIP 110041 / 391-98 / NVH 391-98): phnX (A7GML9)
- Bacillus mycoides (strain KBAB4) (Bacillus weihenstephanensis): phnX (A9VKQ2)
- Bacillus thuringiensis (strain Al Hakam): phnX (A0RBE8)
- Bacillus thuringiensis subsp. konkukian (strain 97-27): phnX (Q6HLM1)
- Bacteroides fragilis (strain ATCC 25285 / DSM 2151 / CCUG 4856 / JCM 11019 / LMG 10263 / NCTC 9343 / Onslow / VPI 2553 / EN-2): phnX (Q5L9P9)
- Bacteroides fragilis (strain YCH46): phnX (Q64PZ2)
- Bordetella avium (strain 197N): phnX (Q2L1W2)
- Bordetella bronchiseptica (strain ATCC BAA-588 / NCTC 13252 / RB50) (Alcaligenes bronchisepticus): phnX (Q7WL48)
- Bordetella parapertussis (strain 12822 / ATCC BAA-587 / NCTC 13253): phnX (Q7W7R1)
- Bordetella pertussis (strain Tohama I / ATCC BAA-589 / NCTC 13251): phnX (Q7VWH8)
- Clostridioides difficile (strain 630) (Peptoclostridium difficile): phnXW (Q183T0)
- Hahella chejuensis (strain KCTC 2396): phnX (Q2SHM4)
- Klebsiella pneumoniae subsp. pneumoniae (strain ATCC 700721 / MGH 78578): phnX (A6TFW3)
- Lactiplantibacillus plantarum (strain ATCC BAA-793 / NCIMB 8826 / WCFS1) (Lactobacillus plantarum): phnX (Q88YN8)
- Latilactobacillus sakei subsp. sakei (strain 23K) (Lactobacillus sakei subsp. sakei): phnX (Q38V12)
- Lysinibacillus sphaericus (strain C3-41): phnX (B1HPR7)
- Nitratidesulfovibrio vulgaris (strain DSM 19637 / Miyazaki F) (Desulfovibrio vulgaris): phnX (B8DKP2)
- Parabacteroides distasonis (strain ATCC 8503 / DSM 20701 / CIP 104284 / JCM 5825 / NCTC 11152): phnX (A6LFV1)
- Paraburkholderia phytofirmans (strain DSM 17436 / LMG 22146 / PsJN) (Burkholderia phytofirmans): phnX (B2T4N1)
- Paraburkholderia xenovorans (strain LB400): phnX (Q13YI8)
- Pseudomonas aeruginosa (strain ATCC 15692 / DSM 22644 / CIP 104116 / JCM 14847 / LMG 12228 / 1C / PRS 101 / PAO1): phnX (Q9I433)
- Pseudomonas aeruginosa (strain LESB58): phnX (B7UVR5)
- Pseudomonas aeruginosa (strain UCBPP-PA14): phnX (Q02JF2)
- Pseudomonas entomophila (strain DSM 28517 / CCUG 61470 / CECT 7985 / L48): phnX (Q1I7T9)
- Pseudomonas fluorescens (strain ATCC BAA-477 / NRRL B-23932 / Pf-5): phnX (Q4K9L7)
- Pseudomonas fluorescens (strain Pf0-1): phnX (Q3K9Y2)
- Pseudomonas fluorescens (strain SBW25): phnX (C3JYI3)
- Pseudomonas paraeruginosa (strain DSM 24068 / PA7) (Pseudomonas aeruginosa (strain PA7)): phnX (A6V8P9)
- Pseudomonas putida (Arthrobacter siderocapsulatus): phnX (Q8RSQ3)
- Pseudomonas putida (strain ATCC 47054 / DSM 6125 / CFBP 8728 / NCIMB 11950 / KT2440): phnX (Q88KT1)
- Pseudomonas putida (strain ATCC 700007 / DSM 6899 / JCM 31910 / BCRC 17059 / LMG 24140 / F1): phnX (A5W696)
- Pseudomonas putida (strain W619): phnX (B1JBM6)
- Psychromonas ingrahamii (strain DSM 17664 / CCUG 51855 / 37): phnX (A1SY91)
- Salmonella agona (strain SL483): phnX (B5EXH2)
- Salmonella choleraesuis (strain SC-B67): phnX (Q57SD2)
- Salmonella dublin (strain CT_02021853): phnX (B5FKT7)
- Salmonella enteritidis PT4 (strain P125109): phnX (B5QTI0)
- Salmonella gallinarum (strain 287/91 / NCTC 13346): phnX (B5R6T3)
- Salmonella heidelberg (strain SL476): phnX (B4T9C7)
- Salmonella newport (strain SL254): phnX (B4SWS4)
- Salmonella paratyphi A (strain AKU_12601): phnX (B5BDA0)
- Salmonella paratyphi A (strain ATCC 9150 / SARB42): phnX (Q5PFR1)
- Salmonella paratyphi B (strain ATCC BAA-1250 / SPB7): phnX (A9MWZ8)
- Salmonella paratyphi C (strain RKS4594): phnX (C0Q7V6)
- Salmonella schwarzengrund (strain CVM19633): phnX (B4TMB2)
- Salmonella typhi: phnX (Q8Z8W5)
- Salmonella typhimurium (strain LT2 / SGSC1412 / ATCC 700720): phnX (Q7ZAP3)
- Syntrophobacter fumaroxidans (strain DSM 10017 / MPOB): phnX (A0LMC1)
- Vibrio campbellii (strain ATCC BAA-1116): phnX (A7N333)
- Vibrio cholerae serotype O1 (strain ATCC 39315 / El Tor Inaba N16961): phnX (Q9KLY5)
- Vibrio cholerae serotype O1 (strain ATCC 39541 / Classical Ogawa 395 / O395): phnX (A5F051)
- Vibrio cholerae serotype O1 (strain M66-2): phnX (C3LVM1)
- Vibrio parahaemolyticus serotype O3:K6 (strain RIMD 2210633): phnX (Q87JL6)
- Vibrio vulnificus (strain CMCP6): phnX (Q8D3M6)
- Vibrio vulnificus (strain YJ016): phnX (Q7MF46)

This is EC 3.11.1.1, phosphonoacetaldehyde hydrolase.
Other names: 2-phosphonoacetylaldehyde phosphonohydrolase; phosphonatase; phosphonoacetylaldehyde phosphonohydrolase
Class: Hydrolases (EC 3.-.-.-) > Acting on carbon-phosphorus bonds (EC 3.11.-.-) > Acting on carbon-phosphorus bonds (EC 3.11.1.-)
Comments:
- This enzyme destabilizes the C-P bond, by forming an imine between one of its lysine residues and the carbonyl group of the substrate, thus allowing this, normally stable, bond to be broken.
- The mechanism is similar to that used by EC 4.1.2.13 to break a C-C bond.
